ZNF10 (zinc finger protein 10)
Signalling relations curated in SPIKE. Organism: Homo sapiens.

Interacts with: NDEL1 (Y2H) [PMID 17043677, 17145710]; TRIM28 (Y2H) [PMID 9016654]